RNA18SN5 (RNA, 18S ribosomal 1)
Signalling relations curated in SPIKE. Organism: Homo sapiens.

Member of: rDNA (family)